Narrative review of research progress on drug therapies for glioblastoma multiforme
A narrative review of research progress on drug therapies for glioblastoma multiforme. Xiangjin Zheng, et al. Ann Transl Med. 2021 Jun;9(11):943. PMC8263870, F2

Metabolic pathway and mechanism of Temozolomide (TMZ). (A) TMZ can easily penetrates the BBB with 100% bioavailability. Then under the physiological conditions of pH >7, TMZ is hydrolyzed into 5-(3-methyl triazene-1-yl) imidazole-4-carboxamide (MTIC). MTIC is an active metabolite that is unstable and can be further degraded to 5-aminoimidazole-4-carboxamide (AIC) and methylated diazo cation. AIC can be excreted by the kidneys, while methylated diazo cations methylate adenine at N3 and guanine at O6 and N7. (B) O6-methylguanine plays an important role in the antitumor effect of TMZ by leading to the continuous collapse of the replication fork. O6-methylguanine prevents replication and transcription of DNA by pairing with thymidine during base pairing, thus activating the mismatch repair (MMR) of DNA. MMR recognizes mismatched thymine on the newly synthesized DNA strand and excises it while O6-methylguanine remains on the template strand, leading to a continuous break in the DNA strands.
